SCO5692 - Streptomycetaceae
Streptomycetaceae, RegPrecise 3

Biological process: Sugar utilization
Regulator family: LacI
Regulator type: Transcription factor
Regulation mode: repressor
Genomes: Streptomyces coelicolor A3(2) (8 genes); Streptomyces avermitilis MA-4680 (9 genes); Streptomyces scabiei 87.22 (8 genes)
Most common sites: GCATCGAAGCGCTTCGAAAG, GTGTCGAAGCGCTTCGATGT, GCATCGAAGCGCTTCGACGT, GAGTCGAAGCGCTTCGACGG, ACGTCGAAGCGCTTCGATGC, ACATCGAAGCGCTTCGACAC

Regulated gene orthologs, most conserved first:
- bglX (Glycoside hydrolase): 3 of 3 genomes (SCO5685, SAV_2578, SCAB_25641)
- SCO5692 (Predicted sugar utilization transcriptional regulator, LacI family): 3 of 3 genomes (SCO5692, SAV_2569, SCAB_25511)
- SAV_2577 (Predicted multiple sugar ABC transporter, substrate-binding protein): 3 of 3 genomes (SCO5686, SAV_2577, SCAB_25621)
- SAV_2576 (Predicted multiple sugar ABC transporter, permease protein 1): 3 of 3 genomes (SCO5687, SAV_2576, SCAB_25611)
- SAV_2575 (Predicted multiple sugar ABC transporter, permease protein 2): 3 of 3 genomes (SCO5688, SAV_2575, SCAB_25601)
- SAV_2573 (Beta-galactosidase (EC 3.2.1.23)): 3 of 3 genomes (SCO5689, SAV_2573, SCAB_25581)
- SAV_2571 (Predicted sugar hydrolase): 3 of 3 genomes (SCO5691, SAV_2571, SCAB_25571)
- SAV_2572 (Predicted secreted protein): 2 of 3 genomes (SCO5690, SAV_2572)
- SAV_2574 (Predicted glycosyl hydrolase): 2 of 3 genomes (SAV_2574, SCAB_25591)
